# KMT2C (lysine methyltransferase 2C)

Organism: Homo sapiens
Source: OmniPath curated transcription factor targets

Targets, with the resources that list them (2):
- CD274 (CD274 molecule): CollecTRI, SIGNOR; PMID 30385408
- HOXC6 (homeobox C6): CollecTRI, TRRUST; PMID 21683083
